Organism: Bacillus cereus ATCC 14579
Source: RegPrecise 3
Regulator type: RNA regulatory element
Size: 2 genes in 1 operons
Method: comparative genomics reconstruction; positions are relative to the first gene's start codon

Regulated operons:
- rplM-rpsI. Element: GTATTGTTTCTAAAA... at -97 (score 36.4). Genes: rplM (BC0164): 50S ribosomal protein L13; rpsI (BC0165): SSU ribosomal protein S9p (S16e).

Regulon: L13_leader regulon
Biological process: Ribosome biogenesis
Regulator family: RF00555
Regulog: L13_leader - Bacillales
